flavonol acylglucoside biosynthesis II-isorhamnetin derivatives

7 reactions in ModelSEED biochemistry, ordered through shared intermediates.

1. isorhamnetin 3-O-glucosyltransferase (rxn48472): UDP-glucose + Isorhamnetin <=> UDP + H+ + isorhamnetin 3-O-glucoside. dG'0 -18.0 +/- 0.5 kcal/mol (eQuilibrator)
2. unnamed reaction (rxn43469): 4-Coumaroyl-CoA + isorhamnetin 3-O-glucoside <=> CoA + isorhamnetin 3-O-(6"-O-p-coumaroyl)-glucoside. dG'0 -1.3 +/- 0.6 kcal/mol (eQuilibrator)
3. unnamed reaction (rxn46542): 4-Coumaroyl-CoA + isorhamnetin 3-O-(6"-O-p-coumaroyl)-glucoside <=> CoA + isorhamnetin 3-O-(3",6"-O-di-p-coumaroyl)-glucoside. dG'0 0.2 +/- 0.6 kcal/mol (eQuilibrator)
4. unnamed reaction (rxn40854): 4-Coumaroyl-CoA + isorhamnetin 3-O-(6"-O-feruloyl)-glucoside <=> CoA + isorhamnetin 3-O-(3"-O-p-coumaroyl, 6"-O-feruloyl)-glucoside. dG'0 0.2 +/- 0.6 kcal/mol (eQuilibrator)
5. unnamed reaction (rxn45289): 4-Coumaroyl-CoA + isorhamnetin 3-O-glucoside <=> CoA + isorhamnetin 3-O-(3"-O-p-coumaroyl)-glucoside. dG'0 0.2 +/- 0.6 kcal/mol (eQuilibrator)
6. isorhamnetin 3-O-glucoside 4"-O-coumaryltransferase (rxn45679): 4-Coumaroyl-CoA + isorhamnetin 3-O-glucoside <=> CoA + isorhamnetin 3-O-(4"-O-p-coumaroyl)-glucoside. dG'0 0.2 +/- 0.6 kcal/mol (eQuilibrator)
7. unnamed reaction (rxn48238): Feruloyl-CoA + isorhamnetin 3-O-glucoside <=> CoA + isorhamnetin 3-O-(6"-O-feruloyl)-glucoside. dG'0 -1.3 +/- 0.6 kcal/mol (eQuilibrator)

Classes: Flavonol Biosynthesis; Flavonoid Biosynthesis; Phenylpropanoid Derivative Biosynthesis; Secondary Metabolite Biosynthesis